Protein-formylglycine (cpd36177) in ModelSEED biochemistry

formula C3H3NO2R2, charge 0; SMILES *N[C@@H](C=O)C(*)=O

Synonyms: L-3-oxoalanine residue; a [sulfatase]-3-oxo-L-alanine; a [sulfatase]-Calpha-formylglycine

MetaCyc Protein-formylglycine; ChEBI 85621

Formed in:
- O2 + L-Cysteine-Desulfurases + 2 Thiols <=> H2O + 2 H+ + H2S + Disulfides + Protein-formylglycine (rxn44053, EC 1.8.3.7)
- S-Adenosyl-L-methionine + apo-ACP <=> L-Methionine + H+ + 5'-Deoxyadenosine + Protein-formylglycine (rxn58264)
- H2O + S-Adenosyl-L-methionine + L-Cysteine-Desulfurases <=> L-Methionine + 3 H+ + H2S + 5'-Deoxyadenosine + Protein-formylglycine (rxn60567)